ZNF672: pathway-derived functional interactions
Reactome functional interaction network. Organism: Homo sapiens.

- ZNF672 is acted on by [expression control] E2F1, RFX5.